Disease: Cohen-Gibson syndrome
KEGG disease H02477
Category: Congenital malformation

Cohen-Gibson syndrome (COGIS) is an overgrowth syndrome caused by mutations in EED. Patients are with overgrowth, facial dysmorphism and intellectual disability. EED is a member of the polycomb repressive complex 2 (PRC2) that maintains gene silencing.

Genes
EED (embryonic ectoderm development)

Networks
Epigenetic regulation by Polycomb complexes (nt06523)

Classification
Human diseases in ICD-11 classification > 20 Developmental anomalies > Multiple developmental anomalies or syndromes > LD2C  Overgrowth syndromes
Pathway-based classification of diseases > Cellular process > nt06523  Epigenetic regulation by Polycomb complexes

Cross-references
ICD-11: LD2C
OMIM: 617561

References
Cohen AS and Gibson WT. EED-associated overgrowth in a second male patient. J Hum Genet 61:831-4 (2016) doi:10.1038/jhg.2016.51
Cohen AS et al. A novel mutation in EED associated with overgrowth. J Hum Genet 60:339-42 (2015) doi:10.1038/jhg.2015.26
